Gabapentin
Homo sapiens, Comparative Toxicogenomics Database, MeSH D000077206

Gabapentin results in decreased expression of mRNA:
- GRIN1, LPO, MTOR, SHANK2, SLC6A4 (PMID 34748853)

Gabapentin results in decreased activity of protein:
- ABCB1 (PMID 18408562)
- KCNH2 (PMID 15716081)
- PON1 (PMID 28032682)

Gabapentin binds to protein:
- CACNA2D2 (PMID 11687876)

Interactions in context:
- CGP 71872 inhibits the reaction [Gabapentin binds to and results in increased activity of [GABBR1 protein alternative form binds to GABBR2 protein]] (PMID 11125035)
- Gabapentin binds to and results in increased activity of [GABBR1 protein alternative form binds to GABBR2 protein] (PMID 11125035)
- SLC7A5 protein results in increased import of Gabapentin (PMID 27818298)

Effects on cell and tissue processes:
- Gabapentin affects cellular calcium ion homeostasis, in Neurons, Cell Line, Tumor (PMID 34748853)
- [Gabapentin affects cellular calcium ion homeostasis] which results in increased abundance of Calcium, in Neurons, Cell Line, Tumor (PMID 34748853)
- [Cadmium affects cellular metabolic process] which affects the abundance of Gabapentin, in Granulosa Cells, Cell Line, Tumor (PMID 38290317)
- Gabapentin results in decreased cellular metabolic process, in Neurons, Cell Line, Tumor (PMID 34748853)
- Gabapentin results in decreased hexokinase activity, in Erythrocytes (PMID 28266800)
- Gabapentin affects reactive oxygen species metabolic process, in Neurons, Cell Line, Tumor (PMID 34748853)
- [Gabapentin affects reactive oxygen species metabolic process] which results in increased abundance of Reactive Oxygen Species, in Neurons, Cell Line, Tumor (PMID 34748853)
- [Amino Acids analog results in decreased transepithelial transport] which results in decreased transport of Gabapentin, in Chorion, Cell Line, Tumor (PMID 27818298)
- [Amino Acids analog results in decreased xenobiotic transmembrane transport] which results in decreased import of Gabapentin, in Chorion, Cell Line, Tumor (PMID 27818298)
- [Amino Acids results in decreased xenobiotic transmembrane transport] which results in decreased import of Gabapentin, in Chorion, Cell Line, Tumor (PMID 27818298)
- [Cysteine results in decreased xenobiotic transmembrane transport] which results in decreased import of Gabapentin, in Chorion, Cell Line, Tumor (PMID 27818298)
- [Methionine results in decreased xenobiotic transmembrane transport] which results in decreased import of Gabapentin, in Chorion, Cell Line, Tumor (PMID 27818298)
- [Thyroxine results in decreased xenobiotic transmembrane transport] which results in decreased import of Gabapentin, in Chorion, Cell Line, Tumor (PMID 27818298)
- [Triiodothyronine results in decreased xenobiotic transmembrane transport] which results in decreased import of Gabapentin, in Chorion, Cell Line, Tumor (PMID 27818298)
